A human signalling or metabolic network element (an asterisk marks a variant)

[Definition]
PRNP* -> NMDAR -> Ca2+ -- MCU -> Ca2+(mito) -- MPTP -> CYCS == APAF1 -> CASP9 -> CASP3

[Steps]
1) PRNP* activates NMDAR (GRIN1+(GRIN2A, GRIN2B, GRIN2C, GRIN2D)).
2) NMDAR leads to Ca2+ (Calcium cation).
3) Ca2+ is converted or moved to Ca2+(mito) (Calcium cation) by MCU.
4) Ca2+(mito) binds MPTP (VDAC1, VDAC2, VDAC3, SLC25A4, SLC25A5, SLC25A6, SLC25A31).
5) MPTP leads to CYCS.
6) CYCS forms a complex with APAF1.
7) APAF1 activates CASP9.
8) CASP9 activates CASP3.

[Variants]
- 5621v1 (PRNP*)  PRNP scrapie conformation

[Metabolites]
- Calcium cation (C00076)
- Calcium cation (C00076)

[Genes]
- PRNP; prion protein (GeneID 5621)
- GRIN1; glutamate ionotropic receptor NMDA type subunit 1 (GeneID 2902)
- GRIN2A; glutamate ionotropic receptor NMDA type subunit 2A (GeneID 2903)
- GRIN2B; glutamate ionotropic receptor NMDA type subunit 2B (GeneID 2904)
- GRIN2C; glutamate ionotropic receptor NMDA type subunit 2C (GeneID 2905)
- GRIN2D; glutamate ionotropic receptor NMDA type subunit 2D (GeneID 2906)
- MCU; mitochondrial calcium uniporter (GeneID 90550)
- VDAC1; voltage dependent anion channel 1 (GeneID 7416)
- VDAC2; voltage dependent anion channel 2 (GeneID 7417)
- VDAC3; voltage dependent anion channel 3 (GeneID 7419)
- SLC25A4; solute carrier family 25 member 4 (GeneID 291)
- SLC25A5; solute carrier family 25 member 5 (GeneID 292)
- SLC25A6; solute carrier family 25 member 6 (GeneID 293)
- SLC25A31; solute carrier family 25 member 31 (GeneID 83447)
- CYCS; cytochrome c, somatic (GeneID 54205)
- APAF1; apoptotic peptidase activating factor 1 (GeneID 317)
- CASP9; caspase 9 (GeneID 842)
- CASP3; caspase 3 (GeneID 836)

The network described above: Scrapie conformation PrPSc to transport of calcium
KEGG network element N01200, Homo sapiens
Type: Variant

[Network maps]
- Prion disease (nt06465)
- Pathways of neurodegeneration (nt06466)

[Pathways]
- Prion disease (hsa05020)

[Diseases]
- Prion disease (H00061)

[References]
- Meneghetti E et al. Prions Strongly Reduce NMDA Receptor S-Nitrosylation Levels at Pre-symptomatic and Terminal Stages of Prion Diseases. Mol Neurobiol 56:6035-6045 (2019) doi:10.1007/s12035-019-1505-6
- Stys PK et al. Copper-dependent regulation of NMDA receptors by cellular prion protein: implications for neurodegenerative disorders. J Physiol 590:1357-68 (2012) doi:10.1113/jphysiol.2011.225276
- Peggion C et al. Almost a century of prion protein(s): From pathology to physiology, and back to pathology. Biochem Biophys Res Commun 483:1148-1155 (2017) doi:10.1016/j.bbrc.2016.07.118
